Type: chemical
Organism: Homo sapiens

Targets:
1. [this chemical] down-regulates AURKA by chemical inhibition. Other
2. [this chemical] down-regulates AURKB by chemical inhibition. Other
3. [this chemical] down-regulates AURKC by chemical inhibition. Other

Regulator: CCT137690
Identifier: CID:25154041